Glycans and glycan-binding proteins are integral components of the autophagy and apoptosis machineries
Glycobiology of cell death: when glycans and lectins govern cell fate. R G Lichtenstein, et al. Cell Death Differ. 2013 Aug;20(8):976-986. PMC3705604, F2

Glycans and glycan-binding proteins are integral components of the autophagy and apoptosis machineries. Interaction of galectins with various intracellular proteins either in a glycan-dependent or -independent manner may control cell death in diverse subcellular compartments. In tBid- or LND-treated mitochondria, as well as in untreated mitochondria, intracellular galectin-3 and galectin-7 form heterodimers with Bcl-2, which modulate cellular apoptosis. Galectin-7–Bcl-2 complex promotes release of cytochrome c and Smac/DIABLO factors, facilitating the intrinsic death pathway. In contrast, endogenous galectin-8 is a cytoprotective intermediate protein that restrains Salmonella proliferation and inflammation by neutralizing bacteria-damaged SCV in human host cells. Host galectin-8 binds glycans expressed on the SCV, recruits and forms complexes with NDP52 and LC3, which lead to encapsulating SCV into an autophagosome. Finally, the unwanted cargo is degraded in the lysosome. It is not clear whether galectin-8 binds to N-glycans or to O-glycans of the SCV. The cargo proteins, mannosidase-like protein (EDEM) in the ER and hydrolase α-mannosidase, as well as accumulation of N-glycans in the ER are involved in cell death. Whereas EDEM facilitates the removal of envelope glycoprotein of hepatitis B virus (HBV)-infected cells in an autophagy-dependent manner, the absence of the phosphatase PTP-1B impairs EDEM transcription and suppresses apoptosis. Defective mannose-6 phosphate targeting mechanism impairs transportation of α-mannosidase and of many glycan-metabolizing enzymes from the secretory pathway to the lysosome. Such impairment causes the accumulation of polyubiquitinylated protein aggregates and LC3-II and unchanged expression of Beclin-1, which together inhibit autophagy. Golgi architecture protein GMAP210 has been also involved in cell death signaling programs. Deficiency of this protein promotes ER stress accompanied by abnormal glycosylation, accumulation of perlican in the Golgi and cell death. Whether intermediates of Golgi glycosylation are involved in cell death is still not clear. tBid, truncated Bcl-2 homology-3 (BH3)-interacting domain death agonist; LND, lonidamine; Smac/DIABLO, second-mitochondria-derived activator of caspases; SCV, Salmonella-containing vacuole; EDEM, ER degradation-enhancing α-mannosidase-like protein; PTP-1B, protein-tyrosine phosphatase 1B; GMAP210, Golgi-associated microtubule-binding protein 210

Text mining of the figure suggests these Homo sapiens genes: BECN1, BCL2, DIABLO, TRIP11, CALCOCO2, PTPRZ1, EDEM1, ERN1
